# Cd22
Organism: Mus musculus
Protein name: B-cell receptor CD22

Receptors in cell-cell communication lists:
Ptprc (Receptor-type tyrosine-protein phosphatase C): listed by Baccin 2020, ConnectomeDB2025, LIANA mouse consensus, OmniPath ligrecextra; membrane ligand; curators' verdict: correct; PMID 12115612, 7537381, 15240561, 10648410, 16408005